# DACT1 (dishevelled binding antagonist of beta catenin 1)

Organism: Homo sapiens
Source: PhosphoSitePlus regulatory sites

Modified sites with a known effect (2):
- S237 phosphorylation: GAVCRSLsTPQFNSL | domain Dapper | function: molecular association, regulation | process: carcinogenesis, altered; cell growth, altered | protein binding: 14-3-3 beta (induced) | note: ; modulates Wnt signaling | PMID 21262972
- S827 phosphorylation: KKILRFRsGSLKLMT | domain Dapper | function: molecular association, regulation | process: carcinogenesis, altered; cell growth, altered | protein binding: 14-3-3 beta (induced) | note: ; modulates Wnt signaling | PMID 21262972

Protein type: Adaptor/scaffold
UniProt: Q9NYF0
